MNXR157614: Galactolipid galactosyltransferase(20:5(5Z,8Z,11Z,14Z,17Z)/16:3(6Z,9Z,12Z))

Reaction: 1,2-Diacyl-sn-glycerol(20:5(5Z,8Z,11Z,14Z,17Z)/16:3(6Z,9Z,12Z)) (MNXM1091566) + Digalactosyl-diacylglycerol(20:5(5Z,8Z,11Z,14Z,17Z)/16:3(6Z,9Z,12Z)) (MNXM1092847) = 2 1,2-Diacyl-3-O-galactosyl-sn-glycerol(20:5(5Z,8Z,11Z,14Z,17Z)/16:3(6Z,9Z,12Z)) (MNXM1093380)
Not balanced or not checked.
Compounds:
- 1,2-Diacyl-sn-glycerol(20:5(5Z,8Z,11Z,14Z,17Z)/16:3(6Z,9Z,12Z)) (MNXM1091566; biggM:12dgr205n3163n4)
- Digalactosyl-diacylglycerol(20:5(5Z,8Z,11Z,14Z,17Z)/16:3(6Z,9Z,12Z)) (MNXM1092847; biggM:dgdg205n3163n4)
- 1,2-Diacyl-3-O-galactosyl-sn-glycerol(20:5(5Z,8Z,11Z,14Z,17Z)/16:3(6Z,9Z,12Z)) (MNXM1093380; biggM:mgdg205n3163n4)

The same reaction in each source database:
- BiGG GGGT_EPA_HDTE_16_h (Galactolipid galactosyltransferase(20:5(5Z,8Z,11Z,14Z,17Z)/16:3(6Z,9Z,12Z))): Digalactosyl-diacylglycerol(20:5(5Z,8Z,11Z,14Z,17Z)/16:3(6Z,9Z,12Z)) + 1,2-Diacyl-sn-glycerol(20:5(5Z,8Z,11Z,14Z,17Z)/16:3(6Z,9Z,12Z)) = 2 1,2-Diacyl-3-O-galactosyl-sn-glycerol(20:5(5Z,8Z,11Z,14Z,17Z)/16:3(6Z,9Z,12Z))
